Organism: Oryza sativa
Source: GreenCells
Tissue: tissue not stated

Published markers (3):
- LOC_Os02g20540: -; PCMDB
- LOC_Os06g43304: -; PCMDB
- LOC_Os08g35760: -; PCMDB

Cell type: Leaf sheath, tissue not stated
